EC 2.1.1.152: precorrin-6A synthase (deacetylating)

Other names: precorrin-6X synthase (deacetylating)
Class: Transferases (EC 2.-.-.-) > Transferring one-carbon groups (EC 2.1.-.-) > Methyltransferases (EC 2.1.1.-)
Reaction catalysed:
- precorrin-5 + S-adenosyl-L-methionine + H2O = precorrin-6A + acetate + S-adenosyl-L-homocysteine + 2 H(+)
Rhea reactions: precorrin-5 + S-adenosyl-L-methionine + H2O = precorrin-6A + acetate + S-adenosyl-L-homocysteine + 2 H(+) (RHEA:18261)
Comments:
- The enzyme, which participates in the aerobic (late cobalt insertion) cobalamin biosythesis pathway, catalyzes two reactions - the methylation of carbon C(1) of precorrin-5, and its deacetylation, forming precorrin-6A.
- See EC 2.1.1.195 for the C(1)-methyltransferase that participates in the anaerobic cobalamin biosynthesis pathway.
Pathways recorded on its proteins:
- Cofactor biosynthesis; adenosylcobalamin biosynthesis; cob(II)yrinate a,c-diamide from precorrin-2 (aerobic route) (1)

Swiss-Prot proteins (1 in 1 organisms):
- Sinorhizobium sp: cobF (P21636)
